Febuxostat
Homo sapiens, Comparative Toxicogenomics Database, MeSH D000069465

Febuxostat results in increased expression of mRNA:
- DUSP10, DUSP4, DUSP5, DUSP8, GADD45G, IL1RAP, MRAS, NR4A1 (PMID 35866629)
- CCL2, TNF (PMID 26641773)

Febuxostat results in increased phosphorylation of protein:
- MAPK8 (PMID 35866629)

Febuxostat results in decreased activity of protein:
- XDH (PMID 35866629)

Effects on cell and tissue processes:
- Febuxostat results in increased cell death, in Blood, Cell Line, Tumor (PMID 27099147)
- Febuxostat affects cellular calcium ion homeostasis, in Induced Pluripotent Stem Cells, Myocytes, Cardiac (PMID 35866629)
- pyrazolanthrone inhibits the reaction [Febuxostat affects cellular calcium ion homeostasis], in Induced Pluripotent Stem Cells, Myocytes, Cardiac (PMID 35866629)
